Pathway: AMP biosynthesis via de novo pathway
Organism: Mycoplasma capricolum subsp. capricolum (strain California kid / ATCC 27343 / NCTC 10154)

Class: Purine metabolism

Sub-pathway: AMP from IMP
Step 1 of 2: Adenylosuccinate synthetase, gene purA (MCAP_0767), UniProt Q2SR96, EC 6.3.4.4
  IMP + L-aspartate + GTP = N(6)-(1,2-dicarboxyethyl)-AMP + GDP + phosphate + 2 H(+) [RHEA:15753]
  Cofactors: Mg(2+)
  Location: Cytoplasm
  Function: Plays an important role in the de novo pathway of purine nucleotide biosynthesis. Catalyzes the first committed step in the biosynthesis of AMP from IMP.
  Evidence for the pathway: by sequence model
